Isatin
Cricetulus griseus, Comparative Toxicogenomics Database, MeSH D007510

Interactions in context:
- CBR3 protein results in increased metabolism of Isatin (PMID 18983989)
- CHCR1 protein results in increased metabolism of Isatin (PMID 18983989)
- CHCR2 protein results in increased metabolism of Isatin (PMID 18983989)
